A glycan

[Properties]
Mass: 2340.2
Composition: (Gal)2 (GalNAc)1 (GlcNAc)5 (LFuc)2 (Man)3

This glycan is (Gal)2 (GalNAc)1 (GlcNAc)5 (LFuc)2 (Man)3.
KEGG glycan G04084

[Cross-references]
CCSD
GlyTouCan: G33981FE
JCGGDB: JCGG-STR010685
